apulose kinase
EC 2.7.1.233
Class: Transferases > Transferring phosphorus-containing groups > Phosphotransferases with an alcohol group as acceptor
Systematic name: ATP:apulose 4-phosphotransferase
Also called: aplK (gene name)

Reaction:
- ATP + apulose = ADP + apulose 4-phosphate

Reactions in KEGG:
- ATP + Apulose <=> ADP + Apulose 4-phosphate (R12792)

Substrates:
- ATP; apulose

Products:
- ADP; apulose 4-phosphate

Comment:
- The enzyme, characterized from several bacterial species, is involved in a catabolic pathway for D-apiose.

Orthologs:
- apulose kinase (aplK, K25231)

History:
- EC 2.7.1.233 created 2021

References:
- Carter MS et al. Functional assignment of multiple catabolic pathways for D-apiose. Nat Chem Biol 14:696-705 (2018) PMID:29867142
